Curated chemical-gene interactions, Comparative Toxicogenomics Database
Organism: Cavia porcellus

Interactions in context:
- the compound inhibits the reaction [CXCL1 protein affects the localization of and affects the abundance of Calcium] (PMID 9430702)

Compound: Pertussis Toxin (MeSH D037342)
